Pathway figure: Model depicting the role of CnCDK7 in regulating the cell cycle, transcriptional processes, and translation
Paper: Functional insight into cyclin-dependent kinase (CDK)7 via chemical inhibition of the priority fungal pathogen Cryptococcus neoformans. Pooja Sethiya, et al. mBio. 2025 Dec;16(12). PMC12691695, F10
Candidate Homo sapiens genes, from OCR of the figure and alias matching: CDK9, CTD, SF3B1, EIF4E, EIF5B, EIF3H, PAN3, PAN2

Caption: Model depicting the role of CnCDK7 in regulating the cell cycle, transcriptional processes, and translation. Cell cycle regulation: in the nucleus, CnCDK7 in the CAK complex activates Cdk1 to promote cell cycle progression through G2/M. Activated Cdk1 also phosphorylates Cdc24 to promote actin polymerization. CnCDK7 either directly phosphorylates components of the Hog1 signaling pathway or acts through an intermediary protein affected by CnCDK7-dependent phosphorylation. Transcription: also in the nucleus, TFIIH-associated CAK phosphorylates Ser5 on the CTD of the Rpb1 subunit of RNAPII (see Fig. 7), allowing RNAPII release from the promoter to initiate transcription. Ser5 phosphorylated-RNAPII pauses ~30 bp post-initiation and interacts with the capping enzymes, Ceg1p (RNA guanylyltransferase) and Cet1p (RNA triphosphatase), to form a capping complex. This complex allows the co-transcriptional formation of the 7-methylguanosine (7 mG) cap (red circle) on the 5′ end of newly synthesized (nascent) mRNA, ensuring mRNA stability, nuclear export, and translation. Cbc1 (mammalian Cbp80 homolog) and Cbc2 (mammalian Cbp20 homolog) then form a heterodimeric cap binding complex (CBC) that binds to the 7mG cap to stimulate formation of the pre-initiation complex (PIC) via the transcription regulator, Mot1. Post-release of the RNAPII transcriptional pause, CnCDK7 is essential for Ser2 phosphorylation of Rpb1 to allow transcription elongation (see Fig. 7). This occurs via CnCDK7-mediated activation of CDK9. The CBC also links capping to splicing by promoting the recruitment of U1 snRNP to the 5′ splice site to initiate spliceosome assembly. The spliceosome, comprising U1–U6 snRNPs, Sf3b1, Msl5 (binds to the branch point sequences of the intron), and Cwf19 (facilitates spliceosome disassembly and mRNA release), mediates intron removal. As in humans, CnCDK7 may also enhance spliceosome maturation by activating CnCDK11 to phosphorylate Sf3b1 (55). Translation: in the cytoplasm, Pab1 binds the 3′ poly(A) tail of mature mRNAs, protecting them from degradation. Two major deadenylation complexes then act sequentially to regulate mRNA stability and turnover: the Pan2/Pan3 complex trims the poly(A) tail, while the Ccr4-NOT complex trims it further, leading to mRNA decay. The CBC at the 5′ end is replaced by eIF4E, which, along with eIF4A and eIF4G, initiates recruitment of additional eIFs to assemble ribosomal subunits on the mRNA, ultimately leading to the formation of a functional ribosome and the initiation of translation. Proteins with solid lines were identified in the CDK7 phosphoproteome (see Fig. 6), while proteins, interactions, and functions delineated by broken lines are based on studies in higher eukaryotes and the presence of the homologous protein in Cn
